Pathway figure: Proposed signaling pathway that inhibits endothelial cell angiogenesis under high glucose and low serum conditions
Paper: Downregulation of miRNA-328 promotes the angiogenesis of HUVECs by regulating the PIM1 and AKT/mTOR signaling pathway under high glucose and low serum condition. Yan Zou, et al. Mol Med Rep. 2020 Aug;22(2):895-905. PMC7339821, F6
Candidate Homo sapiens genes, from OCR of the figure and alias matching: PIM1, AKT2, AKT3, AKT1, MTOR, VEGFD, VEGFB, PGF, VEGFA, VEGFC

Caption: Proposed signaling pathway that inhibits endothelial cell angiogenesis under high glucose and low serum conditions. miR, microRNA; PIM1, pim-1 proto-oncogene, serine/threonine kinase; p, phosphorylated; VEGF, vascular endothelial growth factor.
